Automatic matches of the figure's words to Homo sapiens gene names (unchecked): HSPA5, SLC7A11, SLC3A2, LOX, GPX4, TP53, DPP4, KEAP1, NCOA4, CISD1
Automatic matches of the figure's words to Mus musculus gene names (unchecked): Hspa5, Slc7a11, Slc3a2, Lox, Gpx4, Dpp4, ci, Keap1, Ncoa4, Cisd1

Caption: Signaling pathways regulating ferroptosis in cancer of the digestive system. An increase in human CDO1 activity is expected to decrease cellular cysteine levels, which may decrease the synthesis of GSH and promote ferroptosis. TP53 inhibits erastin-stimulated ferroptosis in a transcription-independent manner by inhibiting DPP4 in CRC. CISD1 regulates intracellular iron metabolism to prevent mitochondrial damage during ferroptosis and reduce ferroptosis and LP in liver cancer. The activation of the P62-Keap1-NRF2 pathway protects liver cancer cells from ferroptosis. LOX is used to accelerate ferroptosis.
Paper: Insight into the Double-Edged Role of Ferroptosis in Disease. Lei Zhang, et al. Biomolecules. 2021 Dec;11(12):1790. PMC8699194, F1
Pathway figure: Insight into the Double-Edged Role of Ferroptosis in Disease
